MNXR197290: reaction in the MetaNetX namespace

Reaction: S-adenosyl-L-homocysteine (MNXM1102167) + H(+) (MNXM1) + eburicol (MNXM726256) = S-adenosyl-L-methionine (MNXM1363767) + lanosterol (MNXM736942)
Mass and charge balanced.
Compounds:
- S-adenosyl-L-homocysteine (MNXM1102167; chebi:57856), C14H20N6O5S, charge 0, SMILES NC1=NC=NC2=C1N=CN2[C@@H]1O[C@H](CSCC[C@H]([NH3+])C(=O)[O-])[C@@H](O)[C@H]1O
- H(+) (MNXM1; mnx:PROTON), H, charge 1, SMILES [H+]
- eburicol (MNXM726256; chebi:70315), C31H52O, charge 0, SMILES C=C(CC[C@@H](C)[C@H]1CC[C@@]2(C)C3=C(CC[C@]12C)[C@@]1(C)CC[C@H](O)C(C)(C)[C@@H]1CC3)C(C)C
- S-adenosyl-L-methionine (MNXM1363767; chebi:59789), C15H23N6O5S, charge 1, SMILES C[S+](CC[C@H]([NH3+])C(=O)[O-])C[C@H]1O[C@@H](N2C=NC3=C2N=CN=C3N)[C@H](O)[C@@H]1O
- lanosterol (MNXM736942; chebi:16521), C30H50O, charge 0, SMILES CC(C)=CCC[C@@H](C)[C@H]1CC[C@@]2(C)C3=C(CC[C@]12C)[C@@]1(C)CC[C@H](O)C(C)(C)[C@@H]1CC3

The same reaction in each source database:
- Rhea 52652: lanosterol + S-adenosyl-L-methionine = eburicol + S-adenosyl-L-homocysteine + H(+)
